Aminoacyl-tRNA synthetases in medicine and disease
Aminoacyl-tRNA synthetases in medicine and disease. Peng Yao, et al. EMBO Mol Med. 2013 Mar;5(3):332-343. PMC3598075, F3

The anti-bacterial reagent mupirocin targets the bacterial IARS synthetic active site by blocking Ile-AMP binding.The anti-fungal reagent AN2690 targets the yeast LARS editing active site by boron-mediated trapping of tRNALeu.The anti-fibrotic reagent halofuginone targets synthetic active site of PRS in human EPRS, triggering the AAR pathway and inhibiting Th17-cell differentiation.
